A pathway curated in 1 organisms.

Members:
- 4-(gamma-L-glutamylamino)butanoyl-[BtrI acyl-carrier protein] monooxygenase BtrO (EC 1.14.14.13), 2 proteins: 4-(gamma-L-glutamylamino)butanoyl-[BtrI ACP] + FMNH2 + O2 = 4-(gamma-L-glutamylamino)-(2S)-2-hydroxybutanoyl-[BtrI ACP] + FMN + H2O + H(+)
- Neamine transaminase BtrB (EC 2.6.1.93), 1 protein: neamine + 2-oxoglutarate = 6'-oxoparomamine + L-glutamate
- 2-deoxy-scyllo-inosose synthase (EC 4.2.3.124), 1 protein: D-glucose 6-phosphate = 2-deoxy-L-scyllo-inosose + phosphate
- 2'-N-acetylparomamine deacetylase (EC 3.5.1.112), 1 protein: 2'-N-acetylparomamine + H2O = paromamine + acetate
- Gamma-L-glutamyl-butirosin B gamma-glutamyl cyclotransferase (EC 4.3.2.6), 1 protein: gamma-L-glutamyl-butirosin B = butirosin B + 5-oxo-L-proline
- Ribostamycin:4-(gamma-L-glutamylamino)-(S)-2-hydroxybutanoyl-[BtrI acyl-carrier protein] 4-(gamma-L-glutamylamino)-(S)-2-hydroxybutanoate transferase (EC 2.3.2.19), 1 protein: 4-(gamma-L-glutamylamino)-(2S)-2-hydroxybutanoyl-[BtrI ACP] + ribostamycin = gamma-L-glutamyl-butirosin B + holo-[BtrI ACP] + H(+)
- [Butirosin acyl-carrier protein]--L-glutamate ligase (EC 6.2.1.39), 1 protein: holo-[BtrI ACP] + L-glutamate + ATP = gamma-L-glutamyl-[BtrI ACP] + ADP + phosphate; 4-aminobutanoyl-[BtrI ACP] + L-glutamate + ATP = 4-(gamma-L-glutamylamino)butanoyl-[BtrI ACP] + ADP + phosphate + H(+)
- L-glutamyl-[BtrI acyl-carrier protein] decarboxylase (EC 4.1.1.95), 1 protein: gamma-L-glutamyl-[BtrI ACP] + H(+) = 4-aminobutanoyl-[BtrI ACP] + CO2
- Neamine phosphoribosyltransferase (EC 2.4.2.49), 1 protein: neamine + 5-phospho-alpha-D-ribose 1-diphosphate = 5''-phosphoribostamycin + diphosphate
- 2-deoxystreptamine N-acetyl-D-glucosaminyltransferase (EC 2.4.1.283), 1 protein: 2-deoxystreptamine + UDP-N-acetyl-alpha-D-glucosamine = 2'-N-acetylparomamine + UDP + H(+)
- S-adenosyl-L-methionine-dependent 2-deoxy-scyllo-inosamine dehydrogenase (EC 1.1.99.38), 1 protein: 2-deoxy-scyllo-inosamine + S-adenosyl-L-methionine = 3-amino-2,3-dideoxy-scyllo-inosose + 5'-deoxyadenosine + L-methionine + H(+)
- 5''-phosphoribostamycin phosphatase (EC 3.1.3.88), 1 protein: 5''-phosphoribostamycin + H2O = ribostamycin + phosphate
- L-glutamine:2-deoxy-scyllo-inosose aminotransferase (EC 2.6.1.100, 2.6.1.101), 1 protein: 2-deoxy-L-scyllo-inosose + L-glutamine = 2-deoxy-scyllo-inosamine + 2-oxoglutaramate; 3-amino-2,3-dideoxy-scyllo-inosose + L-glutamine = 2-deoxystreptamine + 2-oxoglutaramate

Pathway: butirosin biosynthesis (antibiotic biosynthesis).
